Organism: Homo sapiens
General function: Involved in receptor activity

## Associated metabolites
Bradykinin

## References
PMID 10329474

Protein: Bradykinin B1 receptor (UniProt Q71U72, HMDBP10814)